CNOT6L (CCR4-NOT transcription complex, subunit 6-like)
Signalling relations curated in SPIKE. Organism: Homo sapiens.

Interacts with: BTG2 (Y2H) [PMID 17145710, 17353931]